Automatic matches of the figure's words to Homo sapiens gene names (unchecked): NGF, NOD1, IK, NOD2, FRK, CARD9, MKKS, JUN, BAD, BAX, TRAF6, PTEN, TF, FOXO1, SHE
Automatic matches of the figure's words to Mus musculus gene names (unchecked): Ngf, Ie, Nod1, Ik, Nod2, Frk, Card9, Mkks, Jun, Bad, Bax, ras, Traf6, Pten, Smad2, Smad4, Rip, Sh2, Foxo1, She

Caption: Signaling pathways and corresponding receptors: (a) P75 neurotrophin receptor (p75NTR) activation pathway, (b) PI3K/AKT is an intracellular signal pathway, (c) pattern recognition receptors (NOD1, NOD2), and (d) transforming growth factors (TGF-β) in SMAD signaling pathway.
Paper: Developments for Collagen Hydrolysate in Biological, Biochemical, and Biomedical Domains: A Comprehensive Review. Muhammad Harris, et al. Materials (Basel). 2021 Jun;14(11):2806. PMC8197487, F7
Pathway figure: Developments for Collagen Hydrolysate in Biological, Biochemical, and Biomedical Domains: A Comprehensive Review
